Automatic matches of the figure's words to Homo sapiens gene names (unchecked): FADD, STAT3, BID, JAK2

Caption: . Schematic diagram for working model of NVP-AUY922 sensitizing TRAIL-induced apoptosis.
Paper: HSP90 inhibitor NVP-AUY922 enhances TRAIL-induced apoptosis by suppressing the JAK2-STAT3-Mcl-1 signal transduction pathway in colorectal cancer cells. Dae-Hee Lee, et al. Cell Signal. ;27(2):293-305. PMC4276460, F7
Pathway figure: HSP90 inhibitor NVP-AUY922 enhances TRAIL-induced apoptosis by suppressing the JAK2-STAT3-Mcl-1 signal transduction pathway in colorectal cancer cells
